Caption: Schematic representation of hypothetical changes in Sb(V) metabolism in Leishmania donovani resulting in natural Sb(V) resistance. (Circled 1) Lower expression of thiol biosynthetic enzymes GCS and ODC putatively leads to a lower rate of thiol biosynthesis, and this in turn might inhibit the activation of Sb(V) inside the amastigote. (Circled 2) Lower expression of AQP1 is likely to be translated into a lower uptake of Sb(III) emanating from the Sb(V) activation by the macrophage. The detoxification pathway of Sb(III) (shown in light gray), which includes complex formation of Sb(III) with trypanothione and subsequent sequestration and/or export, was not found to be involved in natural Sb(V) resistance. [Functions and full names of all mentioned enzymes are explained in Table . Other abbrevions used are the following: T(SH)2, trypanothione in dithiol form; TS2, trypanothione in disulfide form; Sb-TS2, conjugate Sb(III) with trypanothione].
Paper: Gene Expression Analysis of the Mechanism of Natural Sb(V) Resistance in Leishmania donovani Isolates from Nepal. Saskia Decuypere, et al. Antimicrob Agents Chemother. 2005 Nov;49(11):4616-4621. PMC1280167, F3
Pathway figure: Schematic representation of hypothetical changes in Sb(V) metabolism in Leishmania donovani resulting in natural Sb(V) resistance
